TRBC1
Organism: Homo sapiens
Identifier: P01850
Protein name: T cell receptor beta constant 1

Regulation collected from pathway and interaction resources:
FOXP3 (Forkhead box protein P3) regulates transcription of TRBC1 [HTRIdb; PMID 20554955]
Binding partners, no direction known: HLA-DRB1 [HINT, SPIKE; PMID 17334368, 17145710]; TRAC [HINT, SPIKE; PMID 11060013, 11877480, 12429093, 12530975, 12796775, 16079912, 16186824, 16474394, 16520393, 16600963, 16962135, 17259989, 17334368, 19605354, 19698083, 20064448, 21081917, 21124993, 21964029, 23569211, 23698002, 23727893, 24759101, 25642819, 37100059]

Intercellular roles and location: cell surface, plasma membrane, plasma membrane transmembrane, receptor, transmembrane